Drug: Atumelnant maleate (USAN)
KEGG drug D13103

Properties:
- Formula: C33H42F3N5O3. C4H4O4
- Exact mass: 729.3349
- Mol weight: 729.78

Efficacy:
- Melanocortin receptor antagonist

Targets:
- MC2R

Pathways of the targets:
- Hormone signaling (hsa04081)
- Aldosterone synthesis and secretion (hsa04925)
- Cortisol synthesis and secretion (hsa04927)

Classification:
- Target-based classification of drugs > G Protein-coupled receptors > Rhodopsin family > Melanocortin > MC2R

Comment:
- Treatment of diseases of the adrenocorticotropic hormone
- Chemical structure group: DG03340

Cross-references:
- CAS: 2851421-84-4
- PubChem: 508750773
